A compound

Properties
Formula: (C6H11O7)3. Fe
Exact mass: 641.0864
Mol weight: 641.287

The compound described above: Ferric gluconate
KEGG compound C13511
Also called: Ferlixit; Ferrulecit

Cross-references
CAS: 38658-53-6
PubChem: 853885
ChEBI: 34762
